Tead3: innate immunity interactions
Curated in InnateDB. Organism: Mus musculus.

Complex of 291 interactors (physical association; G3bp1 rna, Mug1 rna, Sepsecs rna, Kif24 rna, Rtn3 rna, Tmem210 rna, Bpifb5 rna, Bcas1 rna, Mamld1 rna, 4933411K16Rik rna, Mfge8 rna, Tead3 rna, Cope rna, P4htm rna, Dnttip1 rna, Rab11fip2 rna, Dnajc10 rna, Src rna, Fbxo28 rna, Fstl4 rna, Mrpl15 rna, Zc3h10 rna, Mob3b rna, Mt4 rna, Bdkrb1 rna, Hmox1 rna, 6030452D12Rik rna, Ubr3 rna, Ikbke rna, Ctnna1 rna, Dcaf7 rna, Kndc1 rna, Camk1g rna, Dcaf5 rna, Hira rna, Ranbp2 rna, Kpnb1 rna, Mink1 rna, BC025446 rna, 1700019G17Rik rna, Ddx17 rna, Taar9 rna, Pgf rna, Mapk8ip2 rna, Rps2 rna, Slc25a4 rna, Chid1 rna, Slc25a1 rna, Pycrl rna, Tmprss3 rna, Gm6460 rna, Draxin rna, Tnxb rna, Fus rna, Rangap1 rna, Stk17b rna, Gtpbp6 rna, Fgfr4 rna, Miox rna, 2310061C15Rik rna, Tnrc6c rna, Nlrc5 rna, Epn1 rna, Dlst rna, Neu1 rna, Asb13 rna, Rere rna, Luc7l2 rna, Srsf1 rna, Ccnc rna, Ebf4 rna, Chd4 rna, Mknk2 rna, Hadh rna, Scarf2 rna, 2310036O22Rik rna, Acsf2 rna, Cxcr4 rna, Ddi2 rna, Mtch2 rna, Zfp692 rna, Ifngr2 rna, March6 rna, Rundc3a rna, Snhg3 rna, Kpna2 rna, Sox15 rna, BC005537 rna, Hdac10 rna, Pcsk7 rna, Npm3 rna, Pfkl rna, Gabarap rna, Serpina10 rna, Ddx51 rna, Sdk2 rna, Csnk1g2 rna, Pi4ka rna, Rnf115 rna, Sumo3 rna, Gnpat rna, Masp2 rna, Tbrg4 rna, Vamp2 rna, Sdf2l1 rna, Alg9 rna, Cth rna, Parvg rna, Tssk5 rna, Sh3rf1 rna, Zranb2 rna, Sec24c rna, Recql5 rna, Psmd6 rna, Parl rna, Rsl24d1 rna, Rnf5 rna, Mdn1 rna, Rab4b rna, Rexo1 rna, Thumpd3 rna, Atp13a2 rna, Pou2af1 rna, Timm23 rna, Chd3 rna, Tmbim6 rna, Ifrd2 rna, Srsf5 rna, Gnas rna, Smg5 rna, Hnrnpab rna, Mal rna, Pex19 rna, Srpr rna, Rnf4 rna, Olfr1163 rna, Traf2 rna, Bap1 rna, Aspa rna, Shisa5 rna, Acaca rna, Ddx50 rna, Olfr684 rna, Rbx1 rna, Coq6 rna, Dtnb rna, Eif4g1 rna, Morc2a rna, Opn5 rna, Anapc2 rna, Lrrc33 rna, Rabggtb rna, Pdia6 rna, Tcf3 rna, Glt8d1 rna, Wdr61 rna, Inhbb rna, Adnp2 rna, Ilf3 rna, Ubp1 rna, Ranbp3 rna, R3hdm1 rna, Mcm7 rna, Xrn2 rna, Hiat1 rna, Mcm4 rna, Pa2g4 rna, P2rx4 rna, Dand5 rna, Slc29a1 rna, Elovl1 rna, Ccna2 rna, Rbm38 rna, Dtymk rna, Appbp2 rna, ORF61 rna, Mef2d rna, Mkrn1 rna, Tkt rna, Ddx49 rna, Dgkz rna, Amy1 rna, Nat10 rna, Ankzf1 rna, Cabin1 rna, Ptp4a2 rna, Lactb2 rna, Pml rna, Imp3 rna, Polr2d rna, Bst2 rna, Emd rna, 2010204K13Rik rna, D4Wsu53e rna, Lrrc71 rna, Rcl1 rna, Arhgap23 rna, Ahcy rna, Bhlhe40 rna, Cyb5r1 rna, Bag3 rna, Ivns1abp rna, Lphn1 rna, Ak2 rna, Spcs3 rna, Tug1 rna, Nedd8 rna, B4galt1 rna, Pitpnm2 rna, 2410001C21Rik rna, Actc1 rna, Rasal1 rna, Rnf123 rna, TDPOZ1 rna, 1300001I01Rik rna, Xrcc6bp1 rna, Rer1 rna, Cyb5b rna, Pcnp rna, Stmn1 rna, Nup62 rna, Gna11 rna, Ncapd2 rna, Dpp7 rna, Vipas39 rna, Arfgap1 rna, Cd72 rna, Mll2 rna, Klhdc2 rna, Mll3 rna, Rmnd1 rna, 2810008D09Rik rna, Wdr77 rna, Slc35c2 rna, Tlk2 rna, Pdcd6 rna, Irf3 rna, Rgl2 rna, Rrnad1 rna, Clk1 rna, BC005624 rna, Zcchc17 rna, Fermt3 rna, Dync1li1 rna, Ing4 rna, Ace rna, Mettl22 rna, Tef rna, Dnaja3 rna, Pafah1b3 rna, Pdcd11 rna, Atp2a1 rna, Sall1 rna, Ctsa rna, Atg4d rna, Rbm6 rna, Slc25a12 rna, Psmb7 rna, Dctn2 rna, Ino80 rna, Chtop rna, Fbxl3 rna, Bmi1 rna, Csnk1d rna, Arl1 rna, Clcn4-2 rna, Tuba3a rna, Oxct1 rna, Trim25 rna, Tbc1d23 rna, Pnp rna, Mbtd1 rna, Trim11 rna, Akt3 rna, Kif1c rna, Prpsap1 rna, Smap2 rna, Larp1 rna, Olfr456 rna, Supt4h1 rna, Spata2 rna, Uhrf1bp1l rna, Sae1 rna). rna immunoprecipitation, B cell, spleen, PMID 23553835